Organisms with evidence: Pseudomonas putida KT2440, Cupriavidus necator
Source: MetaCyc
The source copy stores no step order; order and directions below are inferred from shared metabolites.

Steps:
1. 4-oxopentanoate + coenzyme A + ATP => 4-oxopentanoyl-CoA + AMP + diphosphate (EC 6.2.1.2)
   enzyme: levulinate-CoA ligase [Pseudomonas putida], encoded by lvaE (Q88J54); cofactors: Mg2+
2. 4-oxopentanoyl-CoA + NAD(P)H + H+ => 4-hydroxypentanoyl-CoA + NAD(P)+ (EC 1.1.1.M44)
   enzyme: 4-oxopentanoyl-CoA 4-dehydrogenase [Pseudomonas putida], encoded by lvaD (Q88J55)
3. 4-hydroxypentanoate + coenzyme A + ATP => 4-hydroxypentanoyl-CoA + AMP + diphosphate (EC 6.2.1.2)
   enzyme: 4-hydroxypentanoate-CoA ligase [Pseudomonas putida], encoded by lvaE (Q88J54); cofactors: Mg2+
4. 4-hydroxypentanoyl-CoA + ATP => 4-(phosphooxy)pentanoyl-CoA + ADP + H+ (EC 2.7.1.M16)
   enzyme: 4-hydroxypentanoyl-CoA kinase [Pseudomonas putida], encoded by lvaB (Q88J57) + lvaA (Q88J58); cofactors: Mg2+
   follows step 2
5. 4-(phosphooxy)pentanoyl-CoA => 3-pentenoyl-CoA + phosphate
   enzyme: 4-(phosphooxy)pentanoyl-CoA phosphatase/isomerase [Pseudomonas putida], encoded by lvaC (Q88J56)
6. 3-pentenoyl-CoA <=> 2-pentenoyl-CoA
   enzyme: 4-(phosphooxy)pentanoyl-CoA phosphatase/isomerase [Pseudomonas putida], encoded by lvaC (Q88J56)
7. 2-pentenoyl-CoA + H2O => (3R)-3-hydroxypentanoyl-CoA
   enzyme: 4-(phosphooxy)pentanoyl-CoA phosphatase/isomerase [Pseudomonas putida], encoded by lvaC (Q88J56)
8. (3R)-3-hydroxypentanoyl-CoA + NADP+ => 3-oxopentanoyl-CoA + NADPH + H+ (EC 1.1.1.36)
   enzyme: (3R)-3-hydroxypentanoyl-CoA reductase [Pseudomonas putida], encoded by fadB (PP_2136)
   enzyme: hydroxyvaleryl-CoA reductase [Cupriavidus necator], encoded by phbB (D3UAK7)
9. 3-oxopentanoyl-CoA + coenzyme A <=> propanoyl-CoA + acetyl-CoA (EC 2.3.1.9, 2.3.1.16)
   enzyme: 3-oxopantanoyl-CoA thiolase [Pseudomonas putida], encoded by fadA (PP_2137)
   enzyme: β-ketovaleryl-CoA thiolase [Cupriavidus necator], encoded by bktB (H16_A1445)

Genes (9): lvaE, lvaD, lvaB, lvaA, lvaC, fadB, phbB, fadA, bktB

This is the pathway 4-oxopentanoate degradation

Identifier: PWY-7948
Synonyms: levulinate degradation
Pathway class: Carboxylic Acid Degradation
Expected taxonomic range: Metazoa; Bacteria
Key reactions: 4-hydroxypentanoyl-CoA kinase
